# BZLF1+RPS27A
Organism: Homo sapiens
Identifier: complex of P03206_P62979

Regulation collected from pathway and interaction resources:
- ADRM1+PSMA1+PSMA2+PSMA3+PSMA4+PSMA5+PSMA6+PSMA7+PSMB1+PSMB2+PSMB3+PSMB4+PSMB5+PSMB6+PSMB7+PSMC1+PSMC2+PSMC3+PSMC4+PSMC5+PSMC6+PSMD1+PSMD11+PSMD12+PSMD13+PSMD14+PSMD2+PSMD3+PSMD4+PSMD6+PSMD7+PSMD8+SEM1 complex inhibits BZLF1+RPS27A [SIGNOR; PMID 15571818]